Pathway: chorismate biosynthesis
Organism: Mycobacterium bovis (strain BCG / Pasteur 1173P2)

Class: Metabolic intermediate biosynthesis

Sub-pathway: chorismate from D-erythrose 4-phosphate and phosphoenolpyruvate
Step 3 of 7: 3-dehydroquinate dehydratase, gene aroQ (BCG_2559c), UniProt A1KLN4, EC 4.2.1.10
  3-dehydroquinate = 3-dehydroshikimate + H2O [RHEA:21096]
  Function: Catalyzes a trans-dehydration via an enolate intermediate.
  Evidence for the pathway: by sequence model
Step 5 of 7: Shikimate kinase, gene aroK (BCG_2561c), UniProt A1KLN6, EC 2.7.1.71
  shikimate + ATP = 3-phosphoshikimate + ADP + H(+) [RHEA:13121]
  Cofactors: Mg(2+)
  Location: Cytoplasm
  Evidence for the pathway: by sequence model
Step 7 of 7: Chorismate synthase, gene aroC (BCG_2562c), UniProt A1KLN7, EC 4.2.3.5
  5-O-(1-carboxyvinyl)-3-phosphoshikimate = chorismate + phosphate [RHEA:21020]
  Cofactors: FMNH2
  Evidence for the pathway: by sequence model
